Organism: Mus musculus
Assembly: Homodimer

Components:
- Ddit3 (DNA damage-inducible transcript 3 protein, UniProt P35639), 1 copy
- Cebpa (CCAAT/enhancer-binding protein alpha, UniProt P53566), 1 copy

Evidence: biological system reconstruction evidence based on orthology evidence used in manual assertion (ECO:0005544)
References: PMID 23850759, PMID 8657121

Complex: bZIP transcription factor complex, Cebpa-Ddit3
Complex Portal accession: CPX-65
Also called: CHOP-C/EBPalpha complex

Transcription factor complex which binds to a specific DNA consensus sequence to regulate transcription. The DNA recognition sequence depends on the composition of the bZIP dimer with the complex either binding to the preferred region of one of the partners or to a novel bZIP cognate site. Ddit3 binding to Cebpa inhibits Cebpa homodimerisation and therefore activation of transcription of Cebpa-specific genes. Induced in response to ER stress, nutrient deprivation and certain toxins. Induces cell cycle arrest and apoptosis in response to ER stress.

Properties: Dimerization is mediated by the basic leucine-zipper (bZIP) 60-80 amino acid domain, consisting of a highly conserved DNA binding basic region and a more diversified leucine zipper dimerization region. The latter domain adopts an alpha helical structure where leucine, or leucine-like, side chains line up on the same side of the helix and interact with the alpha helix of the leucine zipper of the other family member to enable dimer formation. DNA binding specificity appears to be linked to low-affinity binding sites which guide transcription factors to their cognate target sites.

Gene Ontology: negative regulation of transcription by RNA polymerase II (GO:0000122); RNA polymerase II transcription regulatory region sequence-specific DNA binding (GO:0000977); DNA-binding transcription repressor activity, RNA polymerase II-specific (GO:0001227); nucleus (GO:0005634); CHOP-C/EBP complex (GO:0036488)